MNXR111231: 3-oxo-3-ureidopropanoate amidohydrolase (urea- and malonate-forming)

Reaction: urea (MNXM117) + H(+) (MNXM1) + malonate (MNXM730881) = 3-oxo-3-ureidopropanoate (MNXM1891) + H2O (WATER)
Mass and charge balanced.
Compounds:
- urea (MNXM117; chebi:16199), CH4N2O, charge 0, SMILES [H]N([H])C(=O)N([H])[H]
- H(+) (MNXM1; mnx:PROTON), H, charge 1, SMILES [H+]
- malonate (MNXM730881; chebi:15792), C3H2O4, charge -2, SMILES O=C([O-])CC(=O)[O-]
- 3-oxo-3-ureidopropanoate (MNXM1891; chebi:58775), C4H5N2O4, charge -1, SMILES NC(=O)NC(=O)CC(=O)[O-]
- H2O (WATER; mnx:WATER), H2O, charge 0, SMILES [H]O[H]
EC numbers: 3.5.1.95 (N-malonylurea hydrolase)

The same reaction in each source database:
- KEGG R07629 (3-oxo-3-ureidopropanoate amidohydrolase (urea- and malonate-forming)): 3-Oxo-3-ureidopropanoate + H2O <=> Malonate + Urea
- MetaCyc 3.5.1.95-RXN: ureidomalonate + H2O => H+ + malonate + urea
- Rhea 17361: 3-oxo-3-ureidopropanoate + H2O = malonate + urea + H(+)
- ModelSEED rxn07445 (3-oxo-3-ureidopropanoate amidohydrolase (urea- and malonate-forming); N-malonylurea hydrolase; R07629; ureidomalonase): H2O + Malonuric acid = H+ + Urea + Malonate
